Ortholog: Rho1 guanine nucleotide exchange factor TUS1
KEGG ortholog K19843
Symbol: TUS1

## Pathways
MAPK signaling pathway - yeast (map04011)

## Genes in model organisms
Saccharomyces cerevisiae (budding yeast): TUS1

## Cross-references
COG: COG5422
GO: 0005085

## References
Schmelzle T et al. Yeast protein kinases and the RHO1 exchange factor TUS1 are novel components of the cell integrity pathway in yeast. Mol Cell Biol 22:1329-39 (2002) doi:10.1128/MCB.22.5.1329-1339.2002
